Organism: Chaetomium globosum (strain ATCC 6205 / CBS 148.51 / DSM 1962 / NBRC 6347 / NRRL 1970) (Soil fungus)

Member: Iterative polyketide synthase CazM, gene cazM, UniProt A0A0K0MCJ4, EC 2.3.1.-
  Cofactors: pantetheine 4'-phosphate
  Function: Polyketide synthase; part of the Caz gene cluster that mediates the biosynthesis of the azaphilones chaetoviridin A and chaetomugilin A (PubMed:23072467, PubMed:26172141). The substrate (S,E)-4-methyl-hex-2-enoyltriketide is transferred from the CazF acyl carrier protein domain to the CazM N-terminal acylcarrier protein (ACP) transacylase domain, and from there to the phosphopantetheinyl group of the CazM ACP domain, where it serves as a starter for the biosynthesis of cazaldehyde A, the precursor of chaetoviridin A and chaetomugilin A. During this process, CazM consumes malonyl-CoA, S-adenosyl-L-methionine and NADPH to catalyze four rounds of chain elongation, cyclization and ultimately NADPH-dependent product release (PubMed:26172141).
  Evidence for the pathway: curator inference (PMID:26172141)

Pathway: Polyketide biosynthesis in Chaetomium globosum (strain ATCC 6205 / CBS 148.51 / DSM 1962 / NBRC 6347 / NRRL 1970) (Soil fungus).
